Reaction: CO2 (MNXM13) + an aldehyde (MNXM277) = ADP (MNXM40333) + 2-Oxo acid (MNXM730326)
Not balanced or not checked.
Compounds:
- CO2 (MNXM13; chebi:16526), CO2, charge 0, SMILES O=C=O
- an aldehyde (MNXM277; chebi:17478), CHO*, charge 0, SMILES [*]C=O
- ADP (MNXM40333; chebi:456216), C10H12N5O10P2, charge -3, SMILES NC1=NC=NC2=C1N=CN2[C@@H]1O[C@H](COP(=O)([O-])OP(=O)([O-])[O-])[C@@H](O)[C@H]1O
- 2-Oxo acid (MNXM730326; seedM:cpd11625), C2O3*, charge -1, SMILES [*]C(=O)C(=O)[O-]

The same reaction in each source database:
- ModelSEED: ADP + 2-Oxo acid = CO2 + RCHO

Names: 2-oxo-acid carboxy-lyase (aldehyde-forming); R00636_c; pyruvate decarboxylase
EC numbers: 4.1.1.1 (pyruvate decarboxylase)
Source identifiers: ModelSEED rxn31648
MetaNetX MNXR179963
